Alanine, aspartate and glutamate metabolism

ModelSEED model template for microbial. Each reaction is followed by the functional roles that bring it into a model.

H2O + L-Glutamine => NH3 + L-Glutamate (rxn00189; conditional)
  requires: Glutaminase (EC 3.5.1.2) OR Glutamine amidotransferase chain of NAD synthetase OR asparagine synthase (glutamine-hydrolysing) (EC 6.3.5.4)
L-Glutamate + H+ => CO2 + GABA (rxn00194; conditional)
  requires: Glutamate decarboxylase, mammalian 65 kDa isoform (EC 4.1.1.15) OR Glutamate decarboxylase (EC 4.1.1.15) OR Glutamate decarboxylase, eukaryotic type (EC 4.1.1.15)
2-Oxoglutarate + GABA <=> L-Glutamate + 4-Oxobutanoate (rxn01204; conditional)
  requires: Gamma-aminobutyrate:alpha-ketoglutarate aminotransferase (EC 2.6.1.19)
H2O + NAD + 4-Oxobutanoate => NADH + Succinate + 2 H+ (rxn00508; conditional)
  requires: Succinate-semialdehyde dehydrogenase [NAD] (EC 1.2.1.24)
H2O + 2 H+ + N-Carbamoyl-L-aspartate <=> CO2 + NH3 + L-Aspartate (rxn00341; conditional)
2-Oxoglutarate + L-Aspartate <=> L-Glutamate + Oxaloacetate (rxn00260; conditional)
  requires: Aspartate aminotransferase (EC 2.6.1.1)
Oxaloacetate + L-Alanine <=> Pyruvate + L-Aspartate (rxn00282; conditional)
H2O + O2 + L-Aspartate => NH3 + H2O2 + Oxaloacetate (rxn00262; conditional)
  requires: L-aspartate oxidase (EC 1.4.3.16) OR L-amino-acid oxidase (EC 1.4.3.2)
2 H2O + NAD + 1-Pyrroline-5-carboxylate <=> NADH + L-Glutamate + H+ (rxn00503; conditional)
  requires: Succinyl-CoA ligase [GDP-forming] alpha chain (EC 6.2.1.4) OR Delta-1-pyrroline-5-carboxylate dehydrogenase (EC 1.5.1.12)
2-Oxoglutarate + L-Alanine <=> Pyruvate + L-Glutamate (rxn00191; conditional)
  requires: Glutamate-pyruvate aminotransferase (EC 2.6.1.2)
Pyruvate + L-Glutamine <=> L-Alanine + 2-Oxoglutaramate (rxn00415; conditional)
H2O + 2-Oxoglutaramate <=> NH3 + 2-Oxoglutarate (rxn00200; conditional)
2 H2O + NADP + 1-Pyrroline-5-carboxylate <=> NADPH + L-Glutamate + H+ (rxn00504; conditional)
H2O + ATP + L-Aspartate + L-Glutamine => PPi + AMP + L-Glutamate + H+ + L-Asparagine (rxn00416; conditional)
  requires: Asparagine synthetase [glutamine-hydrolyzing] (EC 6.3.5.4) OR asparagine synthase (glutamine-hydrolysing) (EC 6.3.5.4)
H2O + L-Asparagine => NH3 + L-Aspartate (rxn00342; conditional)
  requires: L-asparaginase (EC 3.5.1.1)
L-Aspartate + H+ <=> CO2 + L-Alanine (rxn00279; conditional)
L-Alanine + Glyoxalate <=> Pyruvate + Glycine (rxn00272; conditional)
  requires: L-alanine:glyoxylate aminotransferase (EC 2.6.1.44) AND Serine--pyruvate aminotransferase (EC 2.6.1.51)
H2O + NAD + L-Alanine <=> NADH + NH3 + Pyruvate + H+ (rxn00278; conditional)
  requires: Alanine dehydrogenase (EC 1.4.1.1)
H2O + L-Glutamine + PRPP => PPi + L-Glutamate + 5-Phosphoribosylamine (rxn00790; conditional)
  requires: Amidophosphoribosyltransferase (EC 2.4.2.14)
H2O + 2-Oxosuccinamate <=> NH3 + Oxaloacetate (rxn00254; conditional)
H2O + O2 + D-Aspartate <=> NH3 + H2O2 + Oxaloacetate (rxn00263; conditional)
ATP + NH3 + L-Aspartate => PPi + AMP + H+ + L-Asparagine (rxn00340; conditional)
  requires: Aspartate--ammonia ligase (EC 6.3.1.1) OR asparagine synthase (glutamine-hydrolysing) (EC 6.3.5.4)
L-Asparagine + 2-Oxo acid <=> 2-Oxosuccinamate + L-Amino acid (rxn05984; conditional)
Acetyl-CoA + L-Aspartate <=> CoA + H+ + N-Acetyl-L-aspartate (rxn00344; conditional)
H2O + N-Acetyl-L-aspartate <=> Acetate + L-Aspartate (rxn00345; conditional)
L-Aspartate <=> NH3 + Fumarate (rxn00347; conditional)
  requires: Aspartate ammonia-lyase (EC 4.3.1.1)
Adenylosuccinate <=> AMP + Fumarate (rxn00800; conditional)
  requires: Adenylosuccinate lyase (EC 4.3.2.2) OR adenylosuccinate lyase (EC 4.3.2.2)
L-Argininosuccinate <=> L-Arginine + Fumarate (rxn00802; conditional)
  requires: Argininosuccinate lyase (EC 4.3.2.1)
L-Aspartate <=> D-Aspartate (rxn00348; conditional)
H2O + NADP + 4-Oxobutanoate => NADPH + Succinate + 2 H+ (rxn00509; conditional)
  requires: Succinate-semialdehyde dehydrogenase [NADP+] (EC 1.2.1.16)
GTP + L-Aspartate + IMP => Phosphate + GDP + 2 H+ + Adenylosuccinate (rxn00838; conditional)
  requires: Adenylosuccinate synthetase (EC 6.3.4.4)
ATP + L-Aspartate + Citrulline <=> PPi + AMP + H+ + L-Argininosuccinate (rxn01434; conditional)
  requires: Argininosuccinate synthase (EC 6.3.4.5)